2'-deoxymugineic acid,2-oxoglutarate:oxygen oxidoreductase(2-hydroxylating)
KEGG reaction R07185

Equation
2'-Deoxymugineic acid + 2-Oxoglutarate + Oxygen <=> Mugineic acid + Succinate + CO2

Compounds
Oxygen (C00007, O2)
CO2 (C00011, CO2)
2-Oxoglutarate (C00026, C5H6O5)
Succinate (C00042, C4H6O4)
2'-Deoxymugineic acid (C15485, C12H20N2O7)
Mugineic acid (C15500, C12H20N2O8)

Substrate-product pairs
2'-Deoxymugineic acid / Mugineic acid (RC00773)

Pathways
Biosynthesis of various plant secondary metabolites (map00999)
Metabolic pathways (map01100)
Biosynthesis of secondary metabolites (map01110)

Modules
Mugineic acid biosynthesis, methionine => 3-epihydroxymugineic acid (M00953)

Enzymes
2'-deoxymugineic-acid 2'-dioxygenase (EC 1.14.11.24)

Orthologs
2'-deoxymugineic-acid 2'-dioxygenase / mugineic-acid 3-dioxygenase (IDS3_2, K18054)

Cross-references
RHEA: 12203
